Events in order:
1. Molecular initiating event: Increase, Ecdysone receptor hyperactivation [molecular level]
2. Key event: Increase, Nuclear receptor E75b gene expression [molecular level]
3. Key event: Decrease, Fushi tarazu factor-1 gene expression [molecular level]
4. Key event: Decrease, Circulating ecdysis triggering hormone [tissue level]
5. Key event: Decrease, Circulating crustacean cardioactive peptide [tissue level]
6. Key event: Decrease, Ecdysis motor program activity [tissue level]
7. Key event: Decrease, Abdominal muscle contraction [tissue level]
8. Adverse outcome: Increase, Incomplete ecdysis [individual level]
9. Adverse outcome: Increase, Mortality [individual level]

Causal links:
- Increase, Ecdysone receptor hyperactivation -> Increase, Nuclear receptor E75b gene expression (adjacent, evidence high)
- Increase, Nuclear receptor E75b gene expression -> Decrease, Fushi tarazu factor-1 gene expression (adjacent, evidence high)
- Decrease, Fushi tarazu factor-1 gene expression -> Decrease, Circulating ecdysis triggering hormone (adjacent, evidence moderate)
- Decrease, Circulating ecdysis triggering hormone -> Decrease, Circulating crustacean cardioactive peptide (adjacent, evidence moderate)
- Decrease, Circulating crustacean cardioactive peptide -> Decrease, Ecdysis motor program activity (adjacent, evidence moderate)
- Decrease, Ecdysis motor program activity -> Decrease, Abdominal muscle contraction (adjacent, evidence moderate)
- Decrease, Abdominal muscle contraction -> Increase, Incomplete ecdysis (adjacent, evidence moderate)
- Increase, Incomplete ecdysis -> Increase, Mortality (adjacent, evidence high)

Prototypical stressors: Tebufenozide (CAS 112410-23-8); 20-hydroxyecdysone (CAS 5289-74-7); Ponasterone A (CAS 13408-56-5); Methoxyfenozide (CAS 161050-58-4); Halofenozide (CAS 112226-61-6); Chromafenozide (CAS 143807-66-3); Cyasterone; Makisterone A; Inokosterone (CAS 15130-85-5); Ecdysone; RH-5849

Taxa (evidence): insects (high), crustaceans (moderate), Arthropoda (high)
Life stages: Juvenile (high), Adult (high)
Sex: Unspecific (moderate)

Name: Ecdysone receptor agonism leading to mortality via suppression of Ftz-f1
Adverse outcome pathway 4, AOP-Wiki. Short name: EcR agonism leading to mortality via suppression of Ftz-f1

Abstract:
This Adverse Outcome Pathway (AOP) describes how hyperactivation of the ecdysone receptor (EcR) in arthropods can lead to lethal molting disruption and mortality. Binding of natural ligands (ecdysteroids) to EcR is critical for regulating molting and metamorphosis in insects and crustaceans. However, inappropriate or prolonged activation of EcR by exogenous chemicals disrupts the tightly regulated temporal gene expression cascade required for successful ecdysis. Key events (KEs) include altered expression of early transcription factors (E75B, Ftz-f1), reduction of circulating neuropeptides (CCAP, ETH), impaired motor program activity, and suppression of abdominal muscle contraction, ultimately resulting in incomplete ecdysis and death. This AOP provides mechanistic understanding relevant for environmental chemical safety assessment, particularly regarding pesticides and other compounds targeting insect endocrine systems.

Background:
The development of this AOP is motivated by regulatory needs to understand and predict the impacts of insect growth regulators and other endocrine-active chemicals that target EcR. Such compounds are widely used in pest control but pose risks to non-target arthropods, including pollinators and aquatic invertebrates. The AOP formalizes knowledge of conserved molting endocrine pathways to support hazard identification and potential regulatory screening frameworks.

Development strategy:
The AOP was developed based on structured literature reviews and expert knowledge. Key sources included primary research on EcR signaling, molting neuropeptides (ETH, CCAP), transcriptional cascades in Drosophila melanogaster and other model insects, as well as crustacean endocrinology. Literature searches were conducted in PubMed, Web of Science, and Scopus using terms such as ecdysone receptor agonists, ecdysis motor program, insect molting disruption, 20-hydroxyecdysone, and ecdysteroid signaling. Priority was given to studies demonstrating experimental perturbation of EcR or downstream KEs and their effects on molting success and survival. Reviews and AOP frameworks (e.g., OECD guidance) were used to ensure structured evaluation and alignment with regulatory relevance.

Regulatory relevance (Increase, Mortality):
The Adverse Outcome is highly significant from a regulatory point of view. It is employed as regulatory endpoint in most studies assessing the toxicity of stressors.

Overall assessment:
The overall weight of evidence supporting this AOP is strong, with high biological plausibility and multiple lines of empirical support linking EcR hyperactivation to lethal molting disruption. The key endocrine and neuropeptide signaling pathways involved are highly conserved across arthropods, increasing confidence in broad taxonomic applicability, particularly to insects and crustaceans undergoing ecdysis. Essentiality of key events is well demonstrated through genetic and pharmacological manipulations, and direct causal linkages between upstream molecular initiating events and downstream organism-level outcomes are supported by both in vitro and in vivo studies. While quantitative understanding remains incomplete, especially regarding cross-species dose-response relationships, the evidence base is sufficient to support application in chemical screening, prioritization, and risk assessment. The AOP is considered reliable for use in evaluating the hazards of EcR agonists and related endocrine-active chemicals, with clear regulatory relevance to the assessment of insect growth regulators and protection of non-target arthropods.

Domain of applicability:
-
Taxa: Arthropods, primarily insects (Diptera, Lepidoptera, Coleoptera) and crustaceans.
-
Life stage: Juvenile and larval stages undergoing molting.
-
Sex: Both sexes are equally affected, as molting regulation is not sex-specific.
-
Other considerations: The pathway is most relevant in holometabolous insects but is applicable across arthropods where molting is controlled by EcR signaling.

Essentiality of the key events:
-
EcR hyperactivation (MIE): Genetic or pharmacological overactivation prevents correct timing of molting cascades, leading to lethality.
-
E75B and Ftz-f1 expression changes: Knockout or overexpression experiments demonstrate disruption of subsequent endocrine signals and molting success.
-
Circulating ETH/CCAP: Blocking or reducing peptide release suppresses ecdysis behavior. Rescue experiments with exogenous peptides restore motor program activity.
-
Motor program activity and abdominal contractions: Neurophysiological studies show that impaired muscle activity directly prevents exuviation.
-
Incomplete ecdysis: Universally essential for linking endocrine dysfunction to mortality.
Overall, essentiality of KEs is supported by direct experimental evidence in multiple model arthropods.

Weight of evidence:
KER 103 → 1264 (EcR hyperactivation → Increased E75B expression)
-
Biological plausibility: Strong. E75B is a primary-response gene in the ecdysone signaling cascade. Overactivation of EcR drives prolonged or elevated expression of E75B.
-
Empirical support: Multiple in vitro and in vivo studies (e.g., Drosophila, lepidopterans) show dose-dependent induction of E75B following EcR agonist exposure.
-
Uncertainties: Quantitative thresholds vary across taxa.
KER 103 → 1265 (EcR hyperactivation → Decreased Ftz-f1 expression)
-
Biological plausibility: Strong. Ftz-f1 is normally induced after a decline in ecdysone signaling, serving as a competence factor for subsequent developmental transitions. Sustained EcR activity suppresses Ftz-f1 expression.
-
Empirical support: Genetic experiments in Drosophila demonstrate that EcR hyperactivation prevents Ftz-f1 induction, leading to molting defects.
-
Uncertainties: The precise timing of downregulation differs between insect species.
KER 1265 → 998 (Decreased Ftz-f1 expression → Decreased circulating ETH)
-
Biological plausibility: Moderate to strong. ETH release from Inka cells requires proper transcriptional programming, in which Ftz-f1 plays a permissive role.
-
Empirical support: ETH levels are reduced in Ftz-f1 mutant or RNAi knockdown insects, with corresponding ecdysis failure.
-
Uncertainties: Direct mechanistic links in crustaceans are less studied.
KER 1264 → 1266 (Increased E75B expression → Decreased circulating CCAP)
-
Biological plausibility: Moderate. E75B dysregulation affects downstream neural peptide release patterns, including crustacean cardioactive peptide (CCAP).
-
Empirical support: Studies in Manduca sexta and Drosophila show disrupted CCAP neuron activation in response to EcR agonists.
-
Uncertainties: Empirical dose-response data linking E75B overexpression directly to CCAP suppression are limited.
KER 1266 → 1267 (Decreased circulating CCAP → Decreased ecdysis motor program activity)
-
Biological plausibility: Strong. CCAP is required to initiate and maintain the motor patterns driving ecdysis behavior.
-
Empirical support: Ablation or silencing of CCAP neurons abolishes normal ecdysis behavior in insects. Exogenous CCAP restores motor program activity in some experimental systems.
-
Uncertainties: Quantitative thresholds for peptide levels triggering full motor program are not well established.
KER 998 → 993 (Decreased circulating ETH → Decreased abdominal muscle contraction)
-
Biological plausibility: Strong. ETH directly triggers ecdysis motor output by activating central nervous system circuits.
-
Empirical support: ETH knockout or peptide inhibition prevents abdominal contractions in Drosophila larvae. ETH injection can rescue the phenotype.
-
Uncertainties: Effects may be stage-dependent.
KER 1267 → 990 (Decreased ecdysis motor program activity → Incomplete ecdysis)
-
Biological plausibility: Strong. Motor program activity is essential for successful shedding of the old cuticle.
-
Empirical support: Neurophysiological and behavioral studies show that impaired motor activity directly correlates with failed or incomplete ecdysis.
-
Uncertainties: Variation in motor outputs among species may influence severity.
KER 993 → 990 (Decreased abdominal muscle contraction → Incomplete ecdysis)
-
Biological plausibility: Strong. Abdominal contractions generate the mechanical force required for cuticle shedding.
-
Empirical support: Pharmacological or genetic inhibition of abdominal muscle contraction prevents complete ecdysis in Drosophila and other insects.
-
Uncertainties: Contribution of other body muscles (e.g., thoracic) not fully quantified.
KER 990 → 350 (Incomplete ecdysis → Increased mortality)
-
Biological plausibility: Strong. Inability to shed the old cuticle is incompatible with survival.
-
Empirical support: High mortality rates are consistently observed in laboratory and field studies where molting is disrupted by EcR agonists or neuropeptide blockers.
-
Uncertainties: Mortality timing (immediate vs delayed) may vary with species and stage.

Known modulating factors:
-
Temperature: Affects hormone turnover and molting periodicity.
-
Nutritional status: Influences steroid hormone synthesis and peptide release.
-
Species-specific sensitivity: Different insects and crustaceans vary in susceptibility to EcR agonists.
-
Developmental stage: Early versus late larval stages may have differing vulnerability.
Modulating Factor (MF) | Influence or Outcome | KER(s) involved
| |

Quantitative considerations:
Quantitative relationships between EcR activation and downstream transcriptional responses are partially characterized, especially in Drosophila. Dose-response data for diacylhydrazine insecticides provide empirical linkage between exposure and incomplete ecdysis. However, quantitative models are still limited and largely taxon-specific.

Potential applications:
This AOP has clear utility for both scientific and regulatory applications related to the environmental assessment of endocrine-active substances targeting arthropod molting. Because EcR is the primary molecular target of many insect growth regulators (IGRs), this pathway provides a mechanistic framework for interpreting how chemical binding at the receptor level translates to population-level adverse outcomes such as mortality.
From a regulatory perspective, the AOP can inform the development and refinement of OECD test guidelines addressing arthropod development and molting. It can also support the design of integrated approaches to testing and assessment (IATA), in which data from in vitro receptor-binding assays, transcriptomic biomarkers (e.g., E75B, Ftz-f1), and neuropeptide measurements can be combined with higher-tier organismal studies to streamline hazard characterization. Furthermore, the pathway may facilitate the identification of molecular biomarkers that can be incorporated into early screening assays, reducing reliance on animal-intensive in vivo tests.
The AOP is also relevant for chemical grouping and read-across approaches, particularly for compounds within the diacylhydrazine class and other EcR agonists. Structure–activity relationship ((Q)SAR) models or chemical profilers trained on these endpoints could help predict EcR activity and prioritize substances for further testing.
For ecological risk assessment, this AOP highlights the potential for population-level impacts on non-target arthropods, including beneficial insects (e.g., pollinators) and aquatic crustaceans. Given the essential role of molting for growth and reproduction, disruptions captured in this pathway provide a mechanistic basis to link molecular initiating events to ecologically relevant endpoints.
Overall, this AOP offers opportunities to improve chemical safety decision-making by providing a structured framework to integrate mechanistic data into regulatory contexts, enabling screening, prioritization, and risk assessment of chemicals that act through EcR hyperactivation.

References:
Song, Y.; Villeneuve, D. L.; Toyota, K.; Iguchi, T.; Tollefsen, K. E., 2017. Ecdysone receptor agonism leading to lethal molting disruption in arthropods: review and adverse outcome pathway development. Environ Sci Technol, 51, (8), 4142-4157.
Song, Y., Evenseth, L.M., Iguchi, T., Tollefsen, K.E., 2017. Release of chitobiase as an indicator of potential molting disruption in juvenile Daphnia magna exposed to the ecdysone receptor agonist 20-hydroxyecdysone. J Toxicol Environ Health A, 1-9
Fay, K. A., Villeneuve, D. L., LaLone, C. A., Song, Y., Tollefsen, K. E. and Ankley, G. T., 2017. Practical approaches to adverse outcome pathway (AOP) development and weight of evidence evaluation as illustrated by ecotoxicological case studies. Environ. Toxicol. Chem. 36(6):1429-1449.
Miyakawa, H., Sato, T., Song, Y., Tollefsen, K.E., Iguchi, T., 2017. Ecdysteroid and juvenile hormone biosynthesis, receptors and their signaling in the freshwater microcrustacean Daphnia. J Steroid Biochem Mol Biol. pii: S0960-0760(17), 30370-30379.